An enzyme

[Reaction]
  ATP + 4-hydroxybenzoate + CoA = AMP + diphosphate + 4-hydroxybenzoyl-CoA

[Reactions in KEGG]
  ATP + 4-Hydroxybenzoate + CoA <=> AMP + Diphosphate + 4-Hydroxybenzoyl-CoA (R01300)

[Substrates]
  ATP; 4-hydroxybenzoate; CoA

[Products]
  AMP; diphosphate; 4-hydroxybenzoyl-CoA

[Pathways]
  Benzoate degradation (map00362)
  Aminobenzoate degradation (map00627)
  Metabolic pathways (map01100)
  Microbial metabolism in diverse environments (map01120)

The enzyme described above: 4-hydroxybenzoate---CoA ligase
EC 6.2.1.27
Class: Ligases > Forming carbon-sulfur bonds > Acid-thiol ligases
Systematic name: 4-hydroxybenzoate:CoA ligase (AMP-forming)
Also called: 4-hydroxybenzoate-CoA synthetase; 4-hydroxybenzoate---coenzyme A ligase (AMP-forming); 4-hydroxybenzoyl coenzyme A synthetase; 4-hydroxybenzoyl-CoA ligase

[Orthologs]
  3-hydroxybenzoate/4-hydroxybenzoate---CoA ligase (hcl, K20458)
  4-hydroxybenzoate-CoA ligase (hbaA, K04105)

[History]
  EC 6.2.1.27 created 1992

[References]
  Merkel SM et al. Involvement of coenzyme A thioesters in anaerobic metabolism of 4-hydroxybenzoate by Rhodopseudomonas palustris. J Bacteriol 171:1-7 (1989) PMID:2914844
